Sdccag8 (MGI:MGI:1924066)
Organism: Mus musculus
Type: Gene Ontology causal activity model

Annotated activities:
- Sdccag8 acts causally upstream of or within neuron migration (occurs in cerebral cortex) [mutant phenotype: PMID 25088364]
- Sdccag8 acts causally upstream of or within microtubule organizing center organization (occurs in bipolar neuron; occurs in cerebral cortex) [mutant phenotype: PMID 25088364]
- Sdccag8 has protein binding; input Pcm1 [physical interaction: PMID 25088364]
Other statements:
- Sdccag8 (located in centriolar satellite) [direct assay: PMID 25088364]
- Sdccag8 (located in centriole (part of cerebral cortex)) [direct assay: PMID 25088364]
- Sdccag8 (located in centrosome) [direct assay: PMID 12559564]
- Sdccag8 (located in cytoplasm (part of cerebral cortex)) [direct assay: PMID 25088364]